Drug: Furaltadone (INN)
KEGG drug D02510
Also called: Altafur (TN)

## Properties
  Formula: C13H16N4O6
  Exact mass: 324.1070
  Mol weight: 324.29

## Efficacy
  Anti-infective (urinary)

## Class
  Antibacterial
  DG01553  5-Nitrofuran antibacterial

## Classification
  Drug groups > Antibacterial > DG01553  5-Nitrofuran antibacterial
  Antimicrobials > Antibacterials > Bactericidal action > 5-Nitrofurans

## Cross-references
  CAS: 139-91-3
  PubChem: 17396684
  LigandBox: D02510
  NIKKAJI: J814A
